Caption: Model of polι function in the repair of oxidative DNA lesions. Different repair pathways the 8-oxo-guanine (8-oxo-G, abbreviated as OG) lesion undertakes within the cell. The polι associates with 8-oxo-G translesion DNA synthesis (TLS) during DNA replication and 8-oxo-G:A mismatch repair via a Base Excision Repair TLS-BER pathway. The modification at C8 (atom O8) and the addition of H at N7 are highlighted in a grey circles. The C1′-C1′ distance indicates the size of basepairs.
Paper: Polι. Kevin N Kirouac, et al. Cell Cycle. 2011 May 15;10(10):1520-1521. PMC3127155, F1
Pathway figure: Model of polι function in the repair of oxidative DNA lesions
